7,7-diphenyl-2-(1-imino-2-(2-methoxyphenyl)ethyl)perhydroisoindol-4-one
organism not stated, Comparative Toxicogenomics Database, MeSH C071693

7,7-diphenyl-2-(1-imino-2-(2-methoxyphenyl)ethyl)perhydroisoindol-4-one results in decreased activity of protein:
- TACR1 (PMID 17056641)

Interactions in context:
- 7,7-diphenyl-2-(1-imino-2-(2-methoxyphenyl)ethyl)perhydroisoindol-4-one binds to and results in decreased activity of TACR1 protein (PMID 16125318, 17988634, 18364471)
